Target: GPSM2
Organism: Homo sapiens
Identifier: P81274
Protein name: G protein-signaling modulator 2

Regulation collected from pathway and interaction resources:
PBK (Lymphokine-activated killer T-cell-originated protein kinase) activates GPSM2 [PhosphoSite, SIGNOR, iPTMnet; PMID 20589935]
PRKCA (Protein kinase C alpha type) acts on GPSM2 [HPRD, PhosphoSite, iPTMnet; PMID 20933426]
AR (Androgen receptor) regulates transcription of GPSM2 [HTRIdb; PMID 20610535]
hsa-miR-373-3p targets the mRNA of GPSM2 [miRecords; PMID 15685193]
Phosphorylation at Ser408 by PRKCA [HPRD, PhosphoSite]
Phosphorylation at Thr457 by PBK [PhosphoSite, SIGNOR; PMID 20589935]
Binding partners, no direction known: GNAI1 [HPRD, SPIKE; PMID 15537540, 17145710]; GNAI2 [DIP, HINT, HPRD, InnateDB, Lit-BM-17; PMID 7589456, 12748287, 8973305]; GNAI3 [BioGRID, HINT, HPRD, HuRI, IntAct; PMID 12925752, 32296183]; GPSM2 [HINT, HPRD; PMID 15537540, 22074847, 31101817]; HRAS [HPRD, InnateDB; PMID 12748287]; INSC [HINT, HPRD, HuRI, IntAct; PMID 22074847, 33961781, 16458856, 32296183]

Intercellular roles and location: intracellular, plasma membrane